Tricarboxylic acid cycle in Brucella suis biovar 1 (strain 1330)

Class: Carbohydrate metabolism

Sub-pathway: (S)-malate from fumarate
Step 1 of 1: Fumarate hydratase class II, gene fumC (BRA0192), UniProt Q8FX90, EC 4.2.1.2
  (S)-malate = fumarate + H2O [RHEA:12460]
  Location: Cytoplasm
  Function: Involved in the TCA cycle. Catalyzes the stereospecific interconversion of fumarate to L-malate.
  Evidence for the pathway: by sequence model

Sub-pathway: succinate from succinyl-CoA (ligase route)
Step 1 of 1: Succinate--CoA ligase [ADP-forming] subunit beta, gene sucC (BR1926), UniProt P66868, EC 6.2.1.5
  succinyl-CoA + ADP + phosphate => succinate + ATP + CoA [RHEA:17661]
  succinyl-CoA + GDP + phosphate => GTP + succinate + CoA [RHEA:22120]
  Cofactors: Mg(2+)
  Evidence for the pathway: by sequence model
